EC 3.6.1.5: apyrase (BRENDA) (part 3 of 9)
Reaction: a nucleoside 5'-diphosphate + H2O = a nucleoside 5'-phosphate + phosphate

Protein in Solanum tuberosum: studied in [Mancilla 1987, Haromy 1985, Traverso-Cori 1970, Komoszynski 1996, Kozakiewicz 2008, Riewe 2008, Ramachandran 2019, Madry 2018, Veloria 2017]; varieties Pimpernel and Desiree [Mancilla 1984, Kettlun 1982]; recombinant enzyme expressed in Pichia pastoris [Nourizad 2003]; variety Desiree, low ATPase/ADPase ratio; variety Pimpernel, high ATPase/ADPase ratio [Kettlun 2005]; RROP1 (P80595) [Faria-Pinto 2008, Endo 2018]; variety Saturna [Wujak 2013]
Natural substrates and products in Solanum tuberosum: ADP + H2O -> AMP + phosphate [Mancilla 1987, Mancilla 1984, Kettlun 1982, Traverso-Cori 1970, Komoszynski 1996, Endo 2018, Ramachandran 2019, Madry 2018, Veloria 2017]; ATP + 2 H2O -> AMP + 2 phosphate [Mancilla 1987, Mancilla 1984, Haromy 1985, Kettlun 1982, Traverso-Cori 1970, Komoszynski 1996]; apyrases hydrolyze nucleoside triphosphates and diphosphates [Riewe 2008]; ADP + H2O -> AMP + phosphate (68% activity compared to ATP) [Wujak 2013]; ATP + 2 H2O -> AMP + 2 phosphate (100% activity) [Wujak 2013]; ATP + H2O -> ADP + phosphate [Endo 2018, Ramachandran 2019, Madry 2018, Veloria 2017]; ATP + 2 H2O -> AMP + 2 phosphate (overall reaction) [Madry 2018, Veloria 2017]
Substrates and products in Solanum tuberosum: neglible hydrolysis of AMP [Mancilla 1987, Mancilla 1984, Haromy 1985, Kettlun 1982, Traverso-Cori 1970]; tetraamine(imidodiphosphato)cobalt + H2O -> ? [Haromy 1985]; 1,N6-etheno-ADP + H2O -> 1,N6-etheno-AMP + phosphate [Kettlun 2005]; 1,N6-etheno-ATP + H2O -> 1,N6-etheno-AMP + phosphate [Kettlun 2005]; 2'(3')-O-(2,4,6-trinitrophenyl)adenosine 5'-diphosphate + H2O -> 2'(3')-O-(2,4,6-trinitrophenyl)adenosine 5'-phosphate + phosphate [Kettlun 2005]; 2'(3')-O-(2,4,6-trinitrophenyl)adenosine 5'-triphosphate + H2O -> 2'(3')-O-(2,4,6-trinitrophenyl)adenosine 5'-phosphate + phosphate [Kettlun 2005]; 3'(2')-O-(methylanthranoyl)adenosine 5'-diphosphate + H2O -> 3'(2')-O-(methylanthranoyl)adenosine 5'-phosphate + phosphate [Kettlun 2005]; 3'(2')-O-(methylanthranoyl)adenosine 5'-triphosphate + H2O -> 3'(2')-O-(methylanthranoyl)adenosine 5'-phosphate + phosphate [Kettlun 2005]; dATP + H2O -> dAMP + phosphate [Kettlun 2005]; dCTP + 2 H2O -> dCMP + 2 phosphate [Kettlun 2005]; dGTP + 2 H2O -> dGMP + 2 phosphate [Kettlun 2005]; dTTP + H2O -> dTMP + phosphate [Kettlun 2005]; introduction of large groups in the ribose does not produce steric hindrance in substrate binding, but causes a reduction in kcat-value [Kettlun 2005]; thio-dATP + H2O -> thio-dAMP + phosphate [Kettlun 2005]; identification of the amino acids interacting with the nucleoside triphosphate substrate and probably involved in the catalyzed hydrolysis. The mixed two-step catalytic mechanism of hydrolysis involves Thr127 and Thr55 as potential nucleophilic factors responsible for the cleavage of the Pgamma and Pbeta anhydride bonds, respectively. Their is assisted by Glu170 and Glu78 residues, respectively, detailed overview [Kozakiewicz 2008]; CDP + H2O -> CMP + phosphate (3.34% activity compared to ATP) [Wujak 2013]; CTP + 2 H2O -> CMP + 2 phosphate (12.5% activity compared to ATP) [Wujak 2013]; GDP + H2O -> GMP + phosphate (69.2% activity compared to ATP) [Wujak 2013]; GTP + 2 H2O -> GMP + 2 phosphate (84.6% activity compared to ATP) [Wujak 2013]; UDP + H2O -> UMP + phosphate (6.8% activity compared to ATP) [Wujak 2013]; UTP + 2 H2O -> UMP + 2 phosphate (28.2% activity compared to ATP) [Wujak 2013]; phosphate release is measured using the malachite green method [Ramachandran 2019]; optimization of a luminescence-based high-throughput screening assay for detecting apyrase activity, overview [Veloria 2017]
Metals and ions in Solanum tuberosum: Ca2+ (either Mg2+ or Ca2+ required for activity) [Mancilla 1987, Kettlun 1982]; Mg2+ (either Mg2+ or Ca2+ required for activity) [Kettlun 1982]; Ca2+ (best activator of isoform APY6) [Wujak 2013]; Co2+ (activator of isoform APY6) [Wujak 2013]; Mg2+ (an increase in ADPase activity in presence of Mg2+ ions occurs in case of isoform APY5) [Wujak 2013]; Mn2+ (activator of isoform APY6) [Wujak 2013]; Ca2+ (required, apyrase is a calcium-activated enzyme) [Veloria 2017]; Mg2+ (activates) [Veloria 2017]
Activators (+) in Solanum tuberosum: Ca2+ (required) [Endo 2018]; Mg2+ (required) [Endo 2018]
Inhibitors (-) in Solanum tuberosum: asparaginase [Mancilla 1984]; Glutaminase [Mancilla 1984]; adenylyl methylenediphosphate [Kettlun 1982]; Cr-ATP [Kettlun 1982]; EDTA [Kettlun 1982]; NaF [Komoszynski 1996]; Cu2+ [Wujak 2013]; EDTA (complete inhibition at 10 mM) [Wujak 2013]; development of a high-throughput screening (HTS)-compatible format for inhibitor screening, a luminescence-based detection system as cost-effective biochemical assay in microplates, overview. 0.1% DMSO and 0.01% Tween 20 have no effect on enzyme stability and activity [Veloria 2017]; orthovanadate (inhibition profile at 0-10 mM) [Veloria 2017]
KM in Solanum tuberosum: 0.07 mM for ADP (variety Desiree, 20°C) [Kettlun 1982]; 0.1 mM for ADP (variety Desiree, 30°C) [Kettlun 1982]; 0.13 mM for ADP (variety Desiree, 40°C) [Kettlun 1982]; 0.14 mM for ADP (variety Pimpernel, 20°C) [Kettlun 1982]; 0.25 mM for ADP (variety Pimpernel, 30°C) [Kettlun 1982]; 0.27 mM for ADP (variety Pimpernel, 40°C) [Kettlun 1982]; 0.008 mM for 2'(3')-O-(2,4,6-trinitrophenyl)adenosine 5'-triphosphate (30°C, pH 6.0, presence of Ca2+) [Kettlun 2005]; 0.009 mM for 2'(3')-O-(2,4,6-trinitrophenyl)adenosine 5'-diphosphate (30°C, pH 6.0, presence of Ca2+) [Kettlun 2005]; 0.012 mM for 3'(2')-O-(methylanthranoyl)adenosine 5'-triphosphate (30°C, pH 6.0, presence of Ca2+) [Kettlun 2005]; 0.014 mM for 3'(2')-O-(methylanthranoyl)adenosine 5'-diphosphate (30°C, pH 6.0, presence of Ca2+) [Kettlun 2005]; 0.017 mM for 3'(2')-O-(methylanthranoyl)adenosine 5'-diphosphate (30°C, pH 6.0, presence of Ca2+) [Kettlun 2005]; 0.018 mM for dATP (30°C, pH 6.0, presence of Ca2+) [Kettlun 2005]; 0.018 mM for 2'(3')-O-(2,4,6-trinitrophenyl)adenosine 5'-triphosphate (30°C, pH 6.0, presence of Ca2+) [Kettlun 2005]; 0.018 mM for 3'(2')-O-(methylanthranoyl)adenosine 5'-triphosphate (30°C, pH 6.0, presence of Ca2+) [Kettlun 2005]; 0.019 mM for 2'(3')-O-(2,4,6-trinitrophenyl)adenosine 5'-diphosphate (30°C, pH 6.0, presence of Ca2+) [Kettlun 2005]; 0.021 mM for thio-dATP (30°C, pH 6.0, presence of Ca2+) [Kettlun 2005]; 0.024 mM for 1,N6-Etheno-ATP (30°C, pH 6.0, presence of Ca2+) [Kettlun 2005]; 0.027 mM for dTTP (30°C, pH 6.0, presence of Ca2+) [Kettlun 2005]; 0.028 mM for dGTP (30°C, pH 6.0, presence of Ca2+) [Kettlun 2005]; 0.029 mM for dCTP (30°C, pH 6.0, presence of Ca2+) [Kettlun 2005]; 0.031 mM for dATP (30°C, pH 6.0, presence of Ca2+) [Kettlun 2005]; 0.031 mM for 1,N6-Etheno-ATP (30°C, pH 6.0, presence of Ca2+) [Kettlun 2005]; 0.032 mM for dCTP (30°C, pH 6.0, presence of Ca2+) [Kettlun 2005]; 0.048 mM for thio-dATP (30°C, pH 6.0, presence of Ca2+) [Kettlun 2005]; 0.073 mM for 1,N6-etheno-ADP (30°C, pH 6.0, presence of Ca2+) [Kettlun 2005]; 0.093 mM for dTTP (30°C, pH 6.0, presence of Ca2+) [Kettlun 2005]; 0.114 mM for 1,N6-etheno-ADP (30°C, pH 6.0, presence of Ca2+) [Kettlun 2005]; 0.133 mM for dGTP (30°C, pH 6.0, presence of Ca2+) [Kettlun 2005]; Michaelis-Menten kinetic modeling of free and immobilized enzymes, overview [Ramachandran 2019]; 0.042 mM for ADP (free enzyme, pH 7.4, 22°C) [Ramachandran 2019]; 0.056 mM for ADP (immobilized enzyme, pH 7.4, 22°C) [Ramachandran 2019]
KM in Solanum tuberosum: 0.00929 mM for ATP (pH 6.0, 22°C) [Veloria 2017]
kcat in Solanum tuberosum: 23 s-1 for 3'(2')-O-(methylanthranoyl)adenosine 5'-diphosphate (30°C, pH 6.0, presence of Ca2+) [Kettlun 2005]; 70 s-1 for 2'(3')-O-(2,4,6-trinitrophenyl)adenosine 5'-diphosphate (30°C, pH 6.0, presence of Ca2+) [Kettlun 2005]; 86 s-1 for 1,N6-etheno-ADP (30°C, pH 6.0, presence of Ca2+) [Kettlun 2005]; 191 s-1 for 2'(3')-O-(2,4,6-trinitrophenyl)adenosine 5'-triphosphate (30°C, pH 6.0, presence of Ca2+) [Kettlun 2005]; 328 s-1 for 2'(3')-O-(2,4,6-trinitrophenyl)adenosine 5'-diphosphate (30°C, pH 6.0, presence of Ca2+) [Kettlun 2005]; 455 s-1 for dTTP (30°C, pH 6.0, presence of Ca2+) [Kettlun 2005]; 490 s-1 for dCTP (30°C, pH 6.0, presence of Ca2+) [Kettlun 2005]; 573 s-1 for dGTP (30°C, pH 6.0, presence of Ca2+) [Kettlun 2005]; 595 s-1 for thio-dATP (30°C, pH 6.0, presence of Ca2+) [Kettlun 2005]; 636 s-1 for dATP (30°C, pH 6.0, presence of Ca2+) [Kettlun 2005]; 682 s-1 for 1,N6-Etheno-ATP (30°C, pH 6.0, presence of Ca2+) [Kettlun 2005]; 800 s-1 for 3'(2')-O-(methylanthranoyl)adenosine 5'-triphosphate (30°C, pH 6.0, presence of Ca2+) [Kettlun 2005]; 828 s-1 for 3'(2')-O-(methylanthranoyl)adenosine 5'-diphosphate (30°C, pH 6.0, presence of Ca2+) [Kettlun 2005]; 965 s-1 for 3'(2')-O-(methylanthranoyl)adenosine 5'-triphosphate (30°C, pH 6.0, presence of Ca2+) [Kettlun 2005]; 982 s-1 for 2'(3')-O-(2,4,6-trinitrophenyl)adenosine 5'-triphosphate (30°C, pH 6.0, presence of Ca2+) [Kettlun 2005]; 1101 s-1 for thio-dATP (30°C, pH 6.0, presence of Ca2+) [Kettlun 2005]; 1384 s-1 for 1,N6-etheno-ADP (30°C, pH 6.0, presence of Ca2+) [Kettlun 2005]; 1642 s-1 for 1,N6-Etheno-ATP (30°C, pH 6.0, presence of Ca2+) [Kettlun 2005]; 2174 s-1 for dCTP (30°C, pH 6.0, presence of Ca2+) [Kettlun 2005]; 2222 s-1 for dATP (30°C, pH 6.0, presence of Ca2+) [Kettlun 2005]; 2841 s-1 for dTTP (30°C, pH 6.0, presence of Ca2+) [Kettlun 2005]; 3019 s-1 for dGTP (30°C, pH 6.0, presence of Ca2+) [Kettlun 2005]; 100 s-1 for ATP (pH 6.0, 22°C) [Veloria 2017]
Specific activity in Solanum tuberosum: 0.23 µmol/min/mg (ATP, cytoplasm) [Komoszynski 1996]; 0.25 µmol/min/mg (ADP, cytoplasm) [Komoszynski 1996]; 0.4 µmol/min/mg (ATP, ADP homogenate of tissue and microsome) [Komoszynski 1996]; 0.5 µmol/min/mg (ATP, microsome, tuber) [Komoszynski 1996]; 0.6 µmol/min/mg (ADP, microsome) [Komoszynski 1996]; 0.7 µmol/min/mg (ATP, homogenate of tuber) [Komoszynski 1996]; 0.7 µmol/min/mg (ADP, microsome, tuber) [Komoszynski 1996]; 0.8 µmol/min/mg (ATP, homogenate of tuber) [Komoszynski 1996]; 3 µmol/min/mg (ATP, cytoplasm, tuber) [Komoszynski 1996]; 4.2 µmol/min/mg (ADP, cytoplasm, tuber) [Komoszynski 1996]
Function in Solanum tuberosum: physiological function (apyrase decreases microglial ramification and surveillance. Applying the ATPase apyrase, an enzyme which hydrolyzes ATP and ADP, reduces microglial process ramification and surveillance in acutely prepared postnatal day (P)12 rat hippocampal slices, suggesting that ambient ATP/ADP maintains microglial surveillance. But attempting to raise the level of ATP/ADP by blocking the endogenous ecto-ATPase (termed NTPDase1/CD39), which also hydrolyzes ATP/ADP, does not affect the cells' ramification or surveillance, nor their membrane currents, which respond to even small rises of extracellular [ATP] or [ADP] with the activation of K+ channels. This indicates a lack of detectable ambient ATP/ADP and ecto-ATPase activity, contradicting the results with apyrase. Contamination of commercially available apyrase by a high K+ concentration reduces ramification and surveillance by depolarizing microglia. Exposure to the same K+ concentration (without apyrase added) reduced ramification and surveillance as with apyrase. Dialysis of apyrase to remove K+ retains its ATP-hydrolyzing activity but abolishes the microglial depolarization and decrease of ramification produced by the undialyzed enzyme. Microglia are very sensitive to increases of extracellular ATP concentration, to which they respond by activating P2Y12 receptor-gated THIK-1 K+ channels, generating an outward K+ current which leads to a hyperpolarization of their membrane) [Madry 2018]
Localisation in Solanum tuberosum: cytosol [Komoszynski 1996]; microsome [Komoszynski 1996]; apoplast [Riewe 2008]
Source tissue in Solanum tuberosum: tuber [Mancilla 1987, Mancilla 1984, Kettlun 1982, Traverso-Cori 1970, Komoszynski 1996, Wujak 2013]; seedling [Komoszynski 1996]; commercial preparation [Endo 2018, Ramachandran 2019, Madry 2018, Veloria 2017]
Post-translational modification in Solanum tuberosum: glycoprotein (hyperglycosylation, mass of glycosylated protein is 65000-90000, mass of deglycosylated protein is 48000 Da) [Nourizad 2003]
Variants in Solanum tuberosum: mutational analysis of residues involved in catalysis, overview [Kozakiewicz 2008]; silencing of the apyrase with RNAi constructs under the control of the constitutive 35S promoter leads to a strong decrease in apyrase activity to below 10% of the wild-type level. This decreased activity leads to phenotypic changes in the transgenic lines, including a general retardation in growth, an increase in tuber number per plant, and differences in tuber morphology. Silencing of apyrase under the control of a tuber-specific promoter B33 leads to similar changes in tuber morphology, but not to direct effects of apyrase inhibition on tuber metabolism, phenotypes, overview [Riewe 2008]; development of a two-dimensional array ATP/ADP sensitive image sensor with a uniform distribution of chemically immobilized apyrase, immobilization via the two different methods 3-APTES and CEST, analysis method evaluation and optimization, overview. The surface of the ATP image sensor with 3-APTES method is polluted with the precipitation and shows heterogeneity. The ATP image sensor with CEST method shows a clear surface as well as that before the immobilization of apyrase. Potential disributions, and durability analysis [Endo 2018]; immobilization of the enzyme in a two-step process: in the first step, carboxyl group on polyethylene terephthalate (PET) surface is activated by the crosslinker 1-ethyl-3-(3-dimethylaminopropyl) carbodiimide hydrochloride, and in the second step, the enzyme is covalently attached to the activated carboxyl group, method development and evaluation. Kinetic study of NTPDase immobilization and its effect of hemocompatibility on PET, overview. Surface morphology and chemical composition of the unmodified and modified PET films are examined using scanning electron microscope with energy dispersive X-ray spectroscopy analysis [Ramachandran 2019]
Subunits in Solanum tuberosum: x * 65000-90000, glycosilated protein, x * 48000, deglycosilated protein, SDS-PAGE [Nourizad 2003]; identification of ACR regions in residues 40-454 possibly involved in metal binding, sequence comparison, and structure analysis and modeling, overview [Kozakiewicz 2008]; structure comparison and molecular modelling [Faria-Pinto 2008]; structure comparison and molecular modelling, evolutionary structural relationships, overview [Faria-Pinto 2008]; x * 36989, isoform APY6, calculated from amino acid sequence [Wujak 2013]; x * 48748, isoform APY5, calculated from amino acid sequence [Wujak 2013]; x * 49765, isoform APY4, calculated from amino acid sequence [Wujak 2013]; x * 50004, isoform APY9, calculated from amino acid sequence [Wujak 2013]; x * 50032, isoform APY8, calculated from amino acid sequence [Wujak 2013]; x * 50062, isoform APY10, calculated from amino acid sequence [Wujak 2013]; x * 50077, isoform APY7, calculated from amino acid sequence [Wujak 2013]
Molecular weight in Solanum tuberosum: 49000 Da (gel filtration) [Kettlun 1982]; 40000 Da (gel filtration) [Traverso-Cori 1970]; 48000 Da (x * 65000-90000, glycosilated protein, x * 48000, deglycosilated protein, SDS-PAGE) [Nourizad 2003]; 36989 Da (x * 36989, isoform APY6, calculated from amino acid sequence) [Wujak 2013]; 48748 Da (x * 48748, isoform APY5, calculated from amino acid sequence) [Wujak 2013]; 49765 Da (x * 49765, isoform APY4, calculated from amino acid sequence) [Wujak 2013]; 50004 Da (x * 50004, isoform APY9, calculated from amino acid sequence) [Wujak 2013]; 50032 Da (x * 50032, isoform APY8, calculated from amino acid sequence) [Wujak 2013]; 50062 Da (x * 50062, isoform APY10, calculated from amino acid sequence) [Wujak 2013]; 50077 Da (x * 50077, isoform APY7, calculated from amino acid sequence) [Wujak 2013]
pH optimum in Solanum tuberosum: 6 [Kettlun 1982]; 6.5 (isoform APY6) [Wujak 2013]; 7.4 (assay at) [Ramachandran 2019]; 6 (assay at) [Veloria 2017]
pH range in Solanum tuberosum: 4.6-8.4 (50% activity at pH 4.6 and 8.4) [Kettlun 1982]
Temperature optimum in Solanum tuberosum: 22 °C (assay at room temperature) [Ramachandran 2019, Veloria 2017]
pI in Solanum tuberosum: 6.6 (isoform APY4, calculated from amino acid sequence) [Wujak 2013]; 6.6 (isoform APY7, calculated from amino acid sequence) [Wujak 2013]; 6.6 (isoform APY8, calculated from amino acid sequence) [Wujak 2013]; 6.6 (isoform APY9, calculated from amino acid sequence) [Wujak 2013]; 7.2 (isoform APY10, calculated from amino acid sequence) [Wujak 2013]; 7.2 (isoform APY5, calculated from amino acid sequence) [Wujak 2013]; 8.4 (isoform APY6, calculated from amino acid sequence) [Wujak 2013]
Stability in Solanum tuberosum: the removal of thioredoxin-tag from purified apyrase causes 10times reduction of specific activity [Wujak 2013]; 0.1% DMSO and 0.01% Tween 20 have no effect on enzyme stability and activity [Veloria 2017]
Cloning in Solanum tuberosum: phylogenetic analysis [Faria-Pinto 2008]; isoforms APY4, APY5 and APY6 are expressed in Escherichia coli BL21(DE3) cells with thioredoxin-tag, His6-tag and S-tag [Wujak 2013]
Purification in Solanum tuberosum: recombinant enzyme expressed in Pichia pastoris [Nourizad 2003]; native enzyme partially by apoplast preparation [Riewe 2008]; isoform APY6, Superdex 75 gel filtration [Wujak 2013]
Renaturation in Solanum tuberosum: isoform APY6 in 50 mM Tris-HCl pH 6.5 buffer containing 6 M guanidine hydrochloride and 10 mM 2-mercaptoethanol [Wujak 2013]
Application in Solanum tuberosum: medicine (significant IgG antibody reactivity was observed in sera from patients with American cutaneous leishmaniasis and schistosomiasis using potato apyrase as antigen, development of drug targets or molecular markers) [Faria-Pinto 2008]; analysis (usage of the enzyme in a two-dimensional array ATP/ADP sensitive image sensor, with a uniform distribution of chemically immobilized apyrase (via two different methods (3-APTES and CEST)). The enzyme sensor changes ATP into AMP, and the concentration of ATP reduces with time. The time-dependent profile of the potential response is different from the common ion sensor on which the concentration of the analyte ion is constant at an equilibrium state. Two ways of the measurement are used: 1. the addition measurement and 2. the steady measurement, overview) [Endo 2018]
Names used in Solanum tuberosum: Apyrase [Kozakiewicz 2008]; apyrase belongs to the actin superfamily of proteins and is a member of the NTPDase family [Kozakiewicz 2008]; NTPDase1 [Kozakiewicz 2008]; nucleoside triphosphate diphosphohydrolase [Kozakiewicz 2008, Wujak 2013]; potato-specific apyrase [Riewe 2008]; APY10 (isoform) [Wujak 2013]; APY4 (isoform) [Wujak 2013]; APY5 (isoform) [Wujak 2013]; APY6 (isoform) [Wujak 2013]; APY7 (isoform) [Wujak 2013]; APY8 (isoform) [Wujak 2013]; APY9 (isoform) [Wujak 2013]; NTPDase [Wujak 2013, Ramachandran 2019]; ecto-ATPase [Madry 2018]; NTPDase1/CD39 [Madry 2018]

Protein in Arabidopsis thaliana: isozymes APY1 and APY2 [Clark 2011]; APY1 (Q9SQG2) (ecotype Wassilewskija) [Schiller 2012]; ecotype Columbia [Yang 2013]; studied in [Liu 2012, Clark 2013]; APY1 (Q9SQG2) [Massalski 2015]; APY6 (O80612), APY5 (Q6NQA8), APY4 (Q8H1D8), APY2 (Q9SPM5), APY1 (Q9SQG2), APY3 (Q9XI62) [Chiu 2015]; APY2 (Q9SPM5), APY1 (Q9SQG2) [Veerappa 2019, Yang 2015]
Natural substrates and products in Arabidopsis thaliana: ATP + 2 H2O -> AMP + 2 phosphate [Clark 2011, Yang 2013, Chiu 2015]; ADP + H2O -> AMP + phosphate [Chiu 2015]; ATP + H2O -> ADP + phosphate [Chiu 2015]; CTP + H2O -> CDP + phosphate [Chiu 2015]; GDP + H2O -> GMP + phosphate [Chiu 2015]; GTP + H2O -> GDP + phosphate [Chiu 2015]; UDP + H2O -> UMP + phosphate (very low activity with UDP) [Chiu 2015]; UTP + H2O -> UDP + phosphate [Chiu 2015]
Substrates and products in Arabidopsis thaliana: GDP + H2O -> ? [Schiller 2012]; IDP + H2O -> ? [Schiller 2012]; ATP, ADP, and AMP as well as ITP, UTP, CTP, GTP, TTP, and TDP are not hydrolyzed [Schiller 2012]; UDP + H2O -> ? (best substrate) [Schiller 2012]; ATP + 2 H2O -> AMP + 2 phosphate [Clark 2013]; GDP + H2O -> GMP + phosphate [Massalski 2015]; IDP + H2O -> IMP + phosphate [Massalski 2015]; no substrate: ADP [Massalski 2015]; UDP + H2O -> UMP + phosphate [Massalski 2015]; ATP + H2O -> ADP + phosphate (high activity) [Chiu 2015]; CDP + H2O -> CMP + phosphate (best substrate) [Chiu 2015]; CTP + 2 H2O -> CMP + 2 phosphate (two steps, very low activity with CDP) [Chiu 2015]; GTP + H2O -> GDP + phosphate (best substrate) [Chiu 2015]; isozymes AtAPY1 and AtAPY2 appear to have a substrate preference for NDPs. AtAPY1 exhibits a clear preference towards substrate UDP , supporting previous reports indicating that it functions as UDP/GDPase, see also EC 3.6.1.6 [Chiu 2015]; isozymes AtAPY1 and AtAPY2 appear to have a substrate preference for NDPs. AtAPY2 exhibits a clear preference towards the substrate UDP/GDP, supporting previous reports indicating that it functions as UDP/GDPase, see also EC 3.6.1.6 [Chiu 2015]; no significant NTPase or NDPase activity is detected for AtAPY4 except for a slight affinity for CTP. The ability to recover mannose in cell wall extracts of the DELTAynd1DELTAgda1 dKO Saccharomyces cerevisiae mutant probably reflects the activity of the apyrase with respect to the substrate GDP (derived from lumenal GDP-mannose) [Chiu 2015]; the clade II member AtAPY3 has a strong preference toward NTPs but also has significant activities toward ADP and GDP. No activity with CDP, CMP, and GMP [Chiu 2015]; the clade II member AtAPY6 significantly prefers NDPs but also has significant activities toward NTPs. No activity with CMP and GMP. Broad substrate specificity [Chiu 2015]
Metals and ions in Arabidopsis thaliana: Ca2+ (1 mM, about 3fold stimulation. Ca2+ and Mn2+ are best activators) [Massalski 2015]; Mg2+ (1 mM, 2.5fold stimulation) [Massalski 2015]; Mn2+ (1 mM, about 3fold stimulation. Ca2+ and Mn2+ are best activators) [Massalski 2015]
Inhibitors (-) in Arabidopsis thaliana: azide (10 mM, 42% inhibition) [Massalski 2015]; Cu2+ (1 mM, about 3fold inhibition) [Massalski 2015]; fluoride (10 mM, 27% inhibition) [Massalski 2015]; vanadate (1 mM, 54% inhibition) [Massalski 2015]; 3-[N-(4-bromophenyl)sulfamoyl]-N-(3-nitrophenyl) benzamide [Yang 2015]; N'-(2-hydroxy-5-methybenzylidene)-2-(1-naphthyl) acetohydrazide [Yang 2015]
KM in Arabidopsis thaliana: 0.0597 mM for GDP (pH 6.5, 25°C) [Massalski 2015]; 0.0744 mM for UDP (pH 6.5, 25°C) [Massalski 2015]; 0.166 mM for IDP (pH 6.5, 25°C) [Massalski 2015]
Specific activity in Arabidopsis thaliana: 21.7 µmol/min/mg (recombinant protein lacking transmembrane domain, pH 6.5, 25°C) [Massalski 2015]
Function in Arabidopsis thaliana: malfunction (suppression of apyrase expression affects the regulation of stomatal aperture) [Clark 2011]; physiological function (expression of the two apyrase isozymes in Arabidopsis thaliana, APY1 and APY2, is strongly correlated with cell growth and secretory activity. Ectoapyrases and extracellular nucleotides play key roles in regulating stomatal functions, overview) [Clark 2011]; physiological function (isoform APY1 exerts its growth and developmental effects by possibly regulating glycosylation reactions in the Golgi) [Schiller 2012]; malfunction (single knockout mutants of isoforms APY6 and 7 display a minor change in pollen exine pattern without obvious change in fertility, while double knockout mutants of APY6 and 7 display severe defects in pollen exine pattern, deformed pollen shape and reduced male fertility) [Yang 2013]; physiological function (isoforms APY6 and AtAPY7 play an important role in exine development of pollen grains, possibly through regulating the production of key polysaccharides needed for proper assembly of the exine layer) [Yang 2013]; malfunction (the suppression of isoforms APY1 and APY2 blocks growth in Arabidopsis thaliana. The basal halves of apyrase-suppressed hypocotyls contain considerably lower free indole-3-acetic acid levels when compared with wild type plants, and disrupted auxin transport in the apyrase-suppressed roots is reflected by their significant morphological abnormalities, such as unusual root hair distribution and meristematic disorganization. A critical step connecting apyrase suppression to growth suppression is the inhibition of polar auxin transport) [Liu 2012]; physiological function (the basal halves of apyrase-suppressed hypocotyls contain considerably lower free indole-3-acetic acid levels when compared with wild type plants, and disrupted auxin transport in the apyrase-suppressed roots is reflected by their significant morphological abnormalities, such as unusual root hair distribution and meristematic disorganization) [Liu 2012]; physiological function (apyrase enzyme blocks abscisic acid-induced stomatal closure) [Clark 2013]; evolution (the seven member Arabidopsis apyrase family contains representatives in each clade and are clustered into the AtAPY1-2 clade I (GDA1-like), the AtAPY3-6 (clade II) and AtAPY7 in clade III. Isozymes AtAPY3, AtAPY4, and AtAPY5 occur as recurrent tandem duplications and share 68% identity, all three are expressed during Arabidopsis thaliana development with AtAPY3 predominately in the roots and both AtAPY4/AtAPY5 in the vegetative rosette. The protein structure of the seven Arabidopsis apyrase proteins outline the apyrase conserved domain GDA1_CD39 and predicted transmembrane helices) [Chiu 2015]
Function in Arabidopsis thaliana: evolution (the seven member Arabidopsis apyrase family contains representatives in each clade and are clustered into the AtAPY1-2 clade I (GDA1-like), the AtAPY3-6 (clade II) and AtAPY7 in clade III. The clade I (GDA-like) Arabidopsis members (AtAPY1 andAtAPY2) form a distinct clade with the other characterized plant apyrases, human apyrases and the yeast GDA1 enzyme. The protein structure of the seven Arabidopsis apyrase proteins outline the apyrase conserved domain GDA1_CD39 and predicted transmembrane helices) [Chiu 2015]; evolution (the seven member Arabidopsis apyrase family contains representatives in each clade and are clustered into the AtAPY1-2 clade I (GDA1-like), the AtAPY3-6 (clade II) and AtAPY7 in clade III. The protein structure of the seven Arabidopsis apyrase proteins outline the apyrase conserved domain GDA1_CD39 and predicted transmembrane helices) [Chiu 2015]; malfunction (immunochemical and genetic suppression of AtAPY1 and AtAPY2 results in an increase in extracellular ATP) [Chiu 2015]; metabolism (roles of the Arabidopsis thaliana apyrase family in regulating endomembrane NDP/NMP homoeostasis, overview. The AtAPY1-6 Arabidopsis thaliana enzymes all exhibit classic apyrase-like NTPase and/or NDPases activities, with an absence of NMP activity) [Chiu 2015]; physiological function (biochemical analysis of AtAPY4 results in the lowest NDPase activates measured, exhibiting a substrate preference for CTP. But even with this reduced NDPase activity, the isozyme's localization to the Golgi lumen probably assists in the positive complementation phenotype in Saccharomyces cerevisiae DELTAgda1DELTAynd1 dKO. The Arabidopsis apyrases family members have possible roles in regulating endomembrane NDP/NMP (nucleoside monophosphate) homoeostasis) [Chiu 2015]; physiological function (both AtAPY1 and AtAPY2 have been shown to play numerous physiological roles in pollen development, vegetative growth and stomata opening/closure. AtAPY1 and AtAPY2 function as plant endo-apyrases and are necessary for lumenal glycosylation. The Arabidopsis apyrases family members have possible roles in regulating endomembrane NDP/NMP (nucleoside monophosphate) homoeostasis. AtAPY 1 and AtAPY2 are able to function as internal Golgi lumenal NDPases) [Chiu 2015]; physiological function (isozyme AtAPY6 is able to complement the growth defect phenotype of the DELTAynd1DELTAgda1 dKO Saccharomyces cerevisiae mutant, demonstrating that the enzyme is also able to function as internal Golgi lumenal NDPases. Analysis of atapy6 mutants indicate a minor role in pollen development associated with abnormal exine patterning. An endoapyrase role for AtAPY6. The Arabidopsis apyrases family members have possible roles in regulating endomembrane NDP/NMP (nucleoside monophosphate) homoeostasis) [Chiu 2015]
Function in Arabidopsis thaliana: physiological function (the Arabidopsis apyrases family members have possible roles in regulating endomembrane NDP/NMP (nucleoside monophosphate) homoeostasis) [Chiu 2015]; physiological function (ectoapyrases (ect-NTPDases) function to decrease levels of extracellular ATP and ADP in animals and plants. Ectopic expression of a pea ectoapyrase, psNTP9, enhances growth in Arabidopsis thaliana seedlings and the overexpression of the two Arabidopsis apyrases most closely related to psNTP9 enhances auxin transport and growth in Arabidopsis thaliana. Ectopic expression of psNTP9 can promote a more extensive root system architecture (RSA) in Arabidopsis thaliana. Transgenic Arabidopsis thaliana seedlings have longer primary roots, more lateral roots, and more and longer root hairs than wild-type plants. Transcriptomic analyses reveal gene expression changes in the transgenic plants that help account for their enhanced RSA and improved drought tolerance) [Veerappa 2019]; physiological function (ectoapyrases (ecto-NTPDases) function to decrease levels of extracellular ATP and ADP in animals and plants. Ectopic expression of a pea ectoapyrase, psNTP9, enhances growth in Arabidopsis thaliana seedlings and the overexpression of the two Arabidopsis apyrases most closely related to psNTP9 enhances auxin transport and growth in Arabidopsis thaliana. Ectopic expression of psNTP9 can promote a more extensive root system architecture (RSA) in Arabidopsis thaliana. Transgenic Arabidopsis thaliana seedlings have longer primary roots, more lateral roots, and more and longer root hairs than wild-type plants. Transcriptomic analyses reveal gene expression changes in the transgenic plants that help account for their enhanced RSA and improved drought tolerance) [Veerappa 2019]; malfunction (apy2 single knockout roots show increased skewing compared with wild-type roots when grown on phytagel) [Yang 2015]; malfunction (the primary roots of seedlings overexpressing APY1 show less skewing than wild-type plants. Plants suppressed in their expression of APY1 show more skewing than wild-type plants. The primary roots of apy1 single knockout (APY1 KO) seedlings (Ws background) exhibit increased rightward skewing and have an HGI that is significantly higher than that of wild-type roots. The apy1 single knockout roots show increased skewing compared with wild-type roots when grown on phytagel. Treatment of R2-4A seedlings with estradiol induces 70% suppression of APY1 expression in the null background of APY2 and results in shortened roots with swollen root tips. Apy1 mutant roots show altered cell file rotation. Phenotypes, overview) [Yang 2015]

References:
[Mancilla 1987] Mancilla, M.; Valenzuela, M.A.; Anich, M.; Kettlun, A.M.; Jara, O.; Traverso-Cori, A. Identification of an apyrase activating protein and of calmodulin in Solanum tuberosum (1987), Phytochemistry, 26, 2471-2474.
[Mancilla 1984] Mancilla, M.; Kettlun, A.M.; Valenzuela, M.A.; Traverso-Cori, A. Structural studies of two apyrases from Solanum tuberosum (1984), Phytochemistry, 23, 1397-1400.
[Haromy 1985] Haromy, T.P.; Knight, W.B.; Dunaway-Mariano, D.; Sundaralingam, M. Investigation of structure, protonation, and reactivity of tetraamine(imidodiphosphato)cobalt(III), a substrate for potato apyrase (1985), Biochemistry, 22, 5015-5021.
[Kettlun 1982] Kettlun, A.M.; Uribe, L.; Calvo, V.; Silva, S.; Rivera, J.; Mancilla, M.; Valenzuela, M.A.; Traverso-Cori, A. Properties of two apyrases from Solanum tuberosum (1982), Phytochemistry, 21, 551-558.
[Traverso-Cori 1970] Traverso-Cori, A.; Traverso, S.; Reyes, H. Different molecular forms of potato apyrase (1970), Arch. Biochem. Biophys., 137, 133-142.
[Komoszynski 1996] Komoszynski, M.A. Comparative studies of animal and plant apyrases (ATP diphosphohydrolase EC 3.6.1.5) with application of immunological techniques and various ATPase inhibitors (1996), Comp. Biochem. Physiol. B, 113, 581-591.
[Nourizad 2003] Nourizad, N.; Ehn, M.; Gharizadeh, B.; Hober, S.; Nyren, P. Methylotrophic yeast Pichia pastoris as a host for production of ATP-diphosphohydrolase (apyrase) from potato tubers (Solanum tuberosum) (2003), Protein Expr. Purif., 27, 229-237.
[Kettlun 2005] Kettlun, A.M.; Espinosa, V.; Garcia, L.; Valenzuela, M.A. Potato tuber isoapyrases: substrate specificity, affinity labeling, and proteolytic susceptibility (2005), Phytochemistry, 66, 975-982.
[Kozakiewicz 2008] Kozakiewicz, A.; Neumann, P.; Banach, M.; Komoszy?ski, M.; Wojtczak, A. Modeling studies of potato nucleoside triphosphate diphosphohydrolase NTPDase1: an insight into the catalytic mechanism (2008), Acta Biochim. Pol., 55, 141-150.
[Faria-Pinto 2008] Faria-Pinto, P.; Rezende-Soares, F.A.; Molica, A.M.; Montesano, M.A.; Marques, M.J.; Rocha, M.O.; Gomes, J.A.; Enk, M.J.; Correa-Oliveira, R.; Coelho, P.M.; Neto, S.M.; Franco, O.L.; Vasconcelos, E.G. Mapping of the conserved antigenic domains shared between potato apyrase and parasite ATP diphosphohydrolases: potential application in human parasitic diseases (2008), Parasitology, 135, 943-953.
[Riewe 2008] Riewe, D.; Grosman, L.; Fernie, A.R.; Wucke, C.; Geigenberger, P. The potato-specific apyrase is apoplastically localized and has influence on gene expression, growth, and development (2008), Plant Physiol., 147, 1092-1109.
[Clark 2011] Clark, G.; Fraley, D.; Steinebrunner, I.; Cervantes, A.; Onyirimba, J.; Liu, A.; Torres, J.; Tang, W.; Kim, J.; Roux, S.J. Extracellular nucleotides and apyrases regulate stomatal aperture in Arabidopsis (2011), Plant Physiol., 156, 1740-1753.
[Schiller 2012] Schiller, M.; Massalski, C.; Kurth, T.; Steinebrunner, I. The Arabidopsis apyrase AtAPY1 is localized in the Golgi instead of the extracellular space (2012), BMC Plant Biol., 12, 123.
[Wujak 2013] Wujak, M.; Banach, M.; Porowinska, D.; Piskulak, K.; Komoszynski, M. Isolation and bioinformatic analysis of seven genes encoding potato apyrase. Bacterial overexpresssion, refolding and initial kinetic studies on some recombinant potato apyrases (2013), Phytochemistry, 93, 8-17.
[Yang 2013] Yang, J.; Wu, J.; Romanovicz, D.; Clark, G.; Roux, S.J. Co-regulation of exine wall patterning, pollen fertility and anther dehiscence by Arabidopsis apyrases 6 and 7 (2013), Plant Physiol. Biochem., 69, 62-73.
[Liu 2012] Liu, X.; Wu, J.; Clark, G.; Lundy, S.; Lim, M.; Arnold, D.; Chan, J.; Tang, W.; Muday, G.K.; Gardner, G.; Roux, S.J. Role for apyrases in polar auxin transport in Arabidopsis (2012), Plant Physiol., 160, 1985-1995.
[Clark 2013] Clark, G.; Darwin, C.; Mehta, V.; Jackobs, F.; Perry, T.; Hougaard, K.; Roux, S. Effects of chemical inhibitors and apyrase enzyme further document a role for apyrases and extracellular ATP in the opening and closing of stomates in Arabidopsis (2013), Plant Signal. Behav., 8, e26093.
[Massalski 2015] Massalski, C.; Bloch, J.; Zebisch, M.; Steinebrunner, I. The biochemical properties of the Arabidopsis ecto-nucleoside triphosphate diphosphohydrolase AtAPY1 contradict a direct role in purinergic signaling (2015), PLoS ONE, 10, e0115832.
[Chiu 2015] Chiu, T.Y.; Lao, J.; Manalansan, B.; Loque, D.; Roux, S.J.; Heazlewood, J.L. Biochemical characterization of Arabidopsis APYRASE family reveals their roles in regulating endomembrane NDP/NMP homoeostasis (2015), Biochem. J., 472, 43-54 .
[Endo 2018] Endo, S.; Kato, R.; Sawada, K.; Hattori, T. Two-dimensional array ATP/ADP sensitive image sensor with a uniform distribution of chemically immobilized apyrase (2018), Bull. Chem. Soc. JPN, 91, 304-310 .
[Ramachandran 2019] Ramachandran, B.; Muthuvijayan, V. Kinetic study of NTPDase immobilization and its effect of haemocompatibility on polyethylene terephthalate (2019), J. Biomat. Sci., 30, 437-449 .
[Veerappa 2019] Veerappa, R.; Slocum, R.D.; Siegenthaler, A.; Wang, J.; Clark, G.; Roux, S.J. Ectopic expression of a pea apyrase enhances root system architecture and drought survival in Arabidopsis and soybean (2019), Plant Cell Environ., 42, 337-353 .
[Yang 2015] Yang, X.; Wang, B.; Farris, B.; Clark, G.; Roux, S.J. Modulation of root skewing in Arabidopsis by apyrases and extracellular ATP (2015), Plant Cell Physiol., 56, 2197-2206 .
[Madry 2018] Madry, C.; Arancibia-Carcamo, I.L.; Kyrargyri, V.; Chan, V.T.T.; Hamilton, N.B.; Attwell, D. Effects of the ecto-ATPase apyrase on microglial ramification and surveillance reflect cell depolarization, not ATP depletion (2018), Proc. Natl. Acad. Sci. USA, 115, E1608-E1617 .
[Veloria 2017] Veloria, J.R.; Devkota, A.K.; Cho, E.J.; Dalby, K.N. Optimization of a luminescence-based high-throughput screening assay for detecting apyrase activity (2017), SLAS Discov., 22, 94-101 .